metribuzin
Rattus norvegicus, Comparative Toxicogenomics Database, MeSH C009235

Effects on cell and tissue processes:
- [[Ampicillin co-treated with Neomycin co-treated with Gentamicins co-treated with Metronidazole co-treated with Vancomycin] results in increased positive regulation of intestinal absorption] which results in increased uptake of metribuzin, in Intestines (PMID 30545405)
- [Ampicillin results in increased positive regulation of intestinal absorption] which results in increased uptake of metribuzin, in Intestines (PMID 30545405)
